Reaction: (6Z,9Z,12Z,15Z,18Z)-tetracosapentaenoyl-CoA (MNXM1103884) + H2O (WATER) = (6Z,9Z,12Z,15Z,18Z)-tetracosapentaenoate (MNXM12998) + H(+) (MNXM1) + CoA (MNXM727276)
Mass and charge balanced.

The same reaction in each source database:
- BiGG: Coenzyme A + H+ + Tetracosapentaenoic acid, n-6 = H2O H2O + Tetracosapentaenoyl coenzyme A, n-6

Names: Palmitoyl Coenzyme A Hydrolase

Source identifiers: BiGG HMR_0422
MetaNetX MNXR158346
